MNXR187354: reaction in the MetaNetX namespace

Reaction: (5Z,8Z,11Z,14Z)-eicosatetraenoate (MNXM1107770) + Reduced flavin (MNXM728242) + O2 (MNXM735438) = 5,6-epoxy-(8Z,11Z,14Z)-eicosatrienoate (MNXM6120) + Flavin (MNXM729101) + H2O (WATER)
Not balanced or not checked.
Compounds:
- (5Z,8Z,11Z,14Z)-eicosatetraenoate (MNXM1107770; chebi:32395), C20H31O2, charge -1, SMILES CCCCC/C=C\C/C=C\C/C=C\C/C=C\CCCC(=O)[O-]
- Reduced flavin (MNXM728242; seedM:cpd21035), C12H11N4O2*, charge 0, SMILES [*]N1C2=CC(C)=C(C)C=C2NC2C(=O)NC(=O)N=C21
- O2 (MNXM735438; chebi:15379), O2, charge 0, SMILES O=O
- 5,6-epoxy-(8Z,11Z,14Z)-eicosatrienoate (MNXM6120; chebi:131992), C20H31O3, charge -1, SMILES CCCCC/C=C\C/C=C\C/C=C\CC1OC1CCCC(=O)[O-]
- Flavin (MNXM729101; seedM:cpd11630), C12H9N4O2*, charge 0, SMILES [*]N1C2=CC(C)=C(C)C=C2N=C2C(=O)NC(=O)N=C21
- H2O (WATER; mnx:WATER), H2O, charge 0, SMILES [H]O[H]

The same reaction in each source database:
- ModelSEED rxn47258: O2 + Arachidonate + Reduced flavin = H2O + H+ + 5,6-EET + Flavin
